D-stereospecific aminopeptidase (peptidase S58 family) (EC 3.4.11.19): catalytic mechanism

The L-aminopeptidase D-Ala-esterase/amidase from Ochrobactrum anthropi (DmpA) is an aminopeptidase which catalyses the release of N-terminal residues from peptides substrates. It also shows D-amidasic and D-esterasic activities on D-alanine derivatives. DmpA and other β-aminopeptidases are able to to cleave synthetic β-peptides, which consist of backbone-elongated β-amino acid residues that are not processed by common proteolytic enzymes. β-peptides are considered promising building blocks for the design of novel peptidomimetics,small protein-like chains to mimic peptides which are useful for drug design, thus these enzymes that cleave and release them are useful for production of peptidominetics.
Reference protein: Q59632
Reaction: water (CHEBI:15377) + D-alanyl-D-alanine (CHEBI:16576) => D-alanine (CHEBI:15570) + D-alanine (CHEBI:15570)

Mechanism proposal 1 (rating 3 of 3): Based on the homologies of the catalytic centres between DmpA and Ntn hydrolases, the catalytic mechanism of DmpA was proposed to follow that of Ntn hydrolases. Ser250 alpha-amino group acts as a base to deprotonate its own hydroxyl group, which nucleophilically attacks the carbonyl group of the substrate. This results in the formation of a covalent enzyme-substrate transition state, stabilised by the oxyanion hole formed by the mainchain nitrogen atom of Tyr146 and the side chain of Asn218. Alpha-amino group of Ser250 then protonates the leaving group and deprotonates a water molecule to allow it to restore the enzyme by a nucleophilic attack to the acylenzyme. Ser288 hydrogen bonds with the alpha-amino group of Ser250, altering its pKa to enhance its acid/base property. Backbone amide group of Gly289 hydrogen bonds with the hydroxyl group of Ser250 to increase its nucleophilicity.
Step 1. The amine group of Ser250 deprotonates its own hydroxyl group activating it so it can attack the carbon of the carbonyl in a nucleophilic addition to produce an oxyanion intermediate.
Step 2. The oxyanion initiates an elimination which results in the cleavage of the peptide bond. The N-terminal product accepts a proton from Ser250.
Step 3. The amine group of Ser250 abstracts a proton from a water which activates it so it can attack the carbon of the ester bond in a nucleophilic addition to produce another oxyanion intermediate.
Step 4. The oxyanion initiates another elimination which results in the cleavage of the ester bond. The released Ser250 can now accepts a proton from its own amine group which returns the enzyme to its native state.
Chemical components: bimolecular nucleophilic addition, overall product formed, native state of enzyme regenerated, unimolecular elimination by the conjugate base, intermediate collapse, overall reactant used, intermediate formation, proton transfer
References: A new variant of the Ntn hydrolase fold revealed by the crystal structure of l-aminopeptidase d-Ala-esterase/amidase from Ochrobactrum anthropi (PMID:10673442); Autoproteolytic and catalytic mechanisms for the β-aminopeptidase BapA--a member of the Ntn hydrolase family. (PMID:22980995); Bacterial beta-peptidyl aminopeptidases with unique substrate specificities for beta-oligopeptides and mixed beta,alpha-oligopeptides. (PMID:17064315)

Catalytic residues:
- Ser250 (Ser250 in PDB 1b65 chain A, CATH 3.60.70.12), main-N: proton acceptor, proton donor
- Gly289 (Gly289 in PDB 1b65 chain A, CATH 3.60.70.12), main-N: electrostatic stabiliser
- Ser250 (Ser250 in PDB 1b65 chain A, CATH 3.60.70.12): nucleofuge, nucleophile, proton acceptor, proton donor
- Ser288 (Ser288 in PDB 1b65 chain A, CATH 3.60.70.12): electrostatic stabiliser
- Tyr146 (Tyr146 in PDB 1b65 chain A, CATH 3.60.70.12), main-N: electrostatic stabiliser
- Asn218 (Asn218 in PDB 1b65 chain A, CATH 3.60.70.12): electrostatic stabiliser
